# Isoimide
KEGG compound C10971
Also called: N-(Bromophenyl)-3,4,5,6-tetrahydroisophthalimide

Properties
  Formula: C14H12BrNO2
  Exact mass: 305.0051
  Mol weight: 306.1546

Cross-references
  PubChem: 13154
  ChEBI: 6020
  NIKKAJI: J807.594H
